adenylate cyclase
KEGG ortholog K01768
EC: 4.6.1.1

Reactions catalysed:
  ATP <=> 3',5'-Cyclic AMP + Diphosphate (R00089)
  GTP <=> 3',5'-Cyclic GMP + Diphosphate (R00434)

Pathways:
  Purine metabolism (map00230)
  Metabolic pathways (map01100)
  Biofilm formation - Pseudomonas aeruginosa (map02025)
  Meiosis - yeast (map04113)
  Longevity regulating pathway - multiple species (map04213)

Functional classification:
  Enzymes > 4. Lyases > 4.6  Phosphorus-oxygen lyases > 4.6.1  Phosphorus-oxygen lyases (only sub-subclass identified to date) > 4.6.1.1  adenylate cyclase

Genes in model organisms:
  Drosophila melanogaster (fruit fly): ACXB, ACXA, ACXE, CG32301, 3L:<2248635..>2252729 CG32305, ACXD, ACXC
  Saccharomyces cerevisiae (budding yeast): CYR1
  Schizosaccharomyces pombe (fission yeast): cyr1
  Mycobacterium tuberculosis H37Rv: Rv1264, cya, Rv3645
  Pseudomonas aeruginosa PAO1: cyaB
  Synechocystis sp. PCC 6803: cyaA, sll1161, slr0698

Cross-references:
  COG: COG2114
  GO: 0004016

References:
  Kore-eda S et al. Isolation and characterization of the adenylate cyclase structural gene of Neurospora crassa. Jpn J Genet 66:317-34 (1991) PMID:1680356
  Baker DA and Kelly JM. Structure, function and evolution of microbial adenylyl and guanylyl cyclases. Mol Microbiol 52:1229-42 (2004) doi:10.1111/j.1365-2958.2004.04067.x
